Caption: Plant pathogens produce molecular mimics that modulate plant signalling pathways. Pseudomonas syringae pv. tomato (Pst) produces coronatine, a structural and functional mimic of jasmonoyl-l-isoleucine (JA-Ile). Coronatine binds the plant JA receptor, COI1/JAZ, to activate the JA signalling pathway, which suppresses salicylic acid (SA)-mediated signalling and inhibits the immune response. Nematodes secrete a mimic of a plant peptide called CLAVATA3/ENDOSPERM SURROUNDING REGION-related (CLE), which is perceived by the plant CLAVATA1 (CLV1)/CLV2 heterodimer or a tracheary element differentiation inhibitory factor (TDIF) receptor (TDR). It is hypothesized that nematode CLE peptides subvert plant CLE-mediated shoot and root meristem development to instead produce feeding cells for the nematode. Another class of nematode effectors mimics the plant C-TERMINALLY ENCODED PEPTIDEs (CEPs). Plant CEPs are produced in the roots under nitrogen starvation and then move through xylem vessels to shoots, where they are recognized by two receptors, CEPR1 and CEPR2. Activation of CEPRs induces nitrogen-demand signals, which increase expression of nitrogen transporters, inhibit primary root elongation and initiate lateral root development to take up nitrogen. The benefit to the nematode is that nematode CEPs induce more nitrogen uptake and keep the size of the feeding site small for biotrophic interaction with plants. Nematodes need to maintain small feeding sites to prevent excessive nutrient drainage and allow host plants to survive. The fungal pathogen Fusarium oxysporum secretes a mimic of the plant rapid alkalinization factor (RALF) peptide. Plant RALF targets the FERONIA (FER) receptor to activate a plasma membrane H(+)-ATPase 2 (AHA2) and thus alkalinizes the extracellular space in planta. RALF-induced extracellular alkalinization regulates the plant cell expansion required for plant growth and development. Fungal RALF-induced alkalinization in the plant apoplast is beneficial to fungal infection and multiplication but the underlying mechanism remains unclear. The sulphated RaxX (RaxX-sY) peptide from Xanthomonas oryzae pv. oryzae (Xoo) mimics the plant peptide hormone PSY (plant peptide containing sulphated tyrosine). RaxX-sY activates PSY signalling and promotes plant growth. Rice XA21 recognizes and responds specifically to microbial RaxX to activate the immune response. Straight lines indicate the secretion of pathogen molecules. Dashed lines indicate products of the endogenous factor from the plant. Question marks indicate pathways that have not yet been fully elucidated.
Paper: Molecular mimicry modulates plant host responses to pathogens. Pamela Ronald, et al. Ann Bot. 2018 Jan;121(1):17-23. PMC5786207, Fig. 1
Pathway figure: Plant pathogens produce molecular mimics that modulate plant signalling pathways
